cGAS/STING- mediated signal transduction pathway
Targeting nuclear acid-mediated immunity in cancer immune checkpoint inhibitor therapies. Miaoqin Chen, et al. Signal Transduct Target Ther. 2020;5:270. PMC7677403, F3

cGAS/STING- mediated signal transduction pathway. As the cytosolic DNA sensors, cGAS recognizes dsDNA from DNA viruses or dsDNA created by retroviruses. Following the detecting of DNA, cGAS synthesizes the second messenger cGAMP, which then binds to and activates STING on the endoplasmic reticulum (ER). In addition, STNG can sense CDNs. Activated STING translocates from ER to Golgi to form a complex with TBK1 or IKK. The activation of TBK1 or IKK induces the expression of type I IFN genes and other pro-inflammatory cytokines through the TBK1-IRF3/7 axis and NF-κB

Possible Homo sapiens genes, matched automatically to the figure's text: CGAS, TBK1, IRF3, IRF7
